dithiopyr
Chrysemys picta, Comparative Toxicogenomics Database, MeSH C071869

Interactions in context:
- dithiopyr inhibits the reaction [[6-fluorotestosterone co-treated with Norgestrel] binds to and results in increased activity of AR protein] (PMID 33049310)
- dithiopyr binds to and results in increased activity of ESR1 protein (PMID 33049310)
